MNXR131045: alcohol dehydrogenase (NADP(+))

Reaction: H(+) (MNXM1) + D-erythrose 4-phosphate (MNXM258) + NADPH (MNXM738702) = D-erythritol 4-phosphate (MNXM4547) + NADP(+) (MNXM5)
Mass and charge balanced.
Compounds:
- H(+) (MNXM1; mnx:PROTON), H, charge 1, SMILES [H+]
- D-erythrose 4-phosphate (MNXM258; chebi:16897), C4H7O7P, charge -2, SMILES O=C[C@H](O)[C@H](O)COP(=O)([O-])[O-]
- NADPH (MNXM738702; chebi:57783), C21H26N7O17P3, charge -4, SMILES NC(=O)C1=CN([C@@H]2O[C@H](COP(=O)([O-])OP(=O)([O-])OC[C@H]3O[C@@H](N4C=NC5=C4N=CN=C5N)[C@H](OP(=O)([O-])[O-])[C@@H]3O)[C@@H](O)[C@H]2O)C=CC1
- D-erythritol 4-phosphate (MNXM4547; chebi:57508), C4H9O7P, charge -2, SMILES O=P([O-])([O-])OC[C@@H](O)[C@@H](O)CO
- NADP(+) (MNXM5; chebi:58349), C21H25N7O17P3, charge -3, SMILES NC(=O)C1=CC=C[N+]([C@@H]2O[C@H](COP(=O)([O-])OP(=O)([O-])OC[C@H]3O[C@@H](N4C=NC5=C4N=CN=C5N)[C@H](OP(=O)([O-])[O-])[C@@H]3O)[C@@H](O)[C@H]2O)=C1
EC numbers: 1.1.1.2 (alcohol dehydrogenase (NADP(+))); 1.1.1.405 (ribitol-5-phosphate 2-dehydrogenase (NADP(+)))

The same reaction in each source database:
- MetaCyc RXN-23188: D-erythritol 4-phosphate + NADP+ <= D-erythrose 4-phosphate + NADPH + H+
- SABIO-RK 12059: H+ + NADPH + D-Erythrose 4-phosphate = NADP+ + D-Erythritol 4-phosphate
